MNXR168732: reaction in the MetaNetX namespace

Reaction: N-hexadecanoylsphing-4-enine (MNXM1371309) [side 1] = N-hexadecanoylsphing-4-enine (MNXM1371309) [side 2]
Mass and charge balanced. Transport between compartments.
Compounds:
- N-hexadecanoylsphing-4-enine (MNXM1371309; chebi:72959), C34H67NO3, charge 0, SMILES CCCCCCCCCCCCC/C=C/[C@@H](O)[C@H](CO)NC(=O)CCCCCCCCCCCCCCC

The same reaction in each source database:
- Rhea 45720: N-hexadecanoylsphing-4-enine(in) = N-hexadecanoylsphing-4-enine(out)
